MNXR160558: reaction in the MetaNetX namespace

Reaction: Phosphatidylglycerophosphate dihexadecanoyl + H2O = Phosphatidylglycerol dihexadecanoyl + phosphate
Not balanced or not checked.
Compounds:
- Phosphatidylglycerophosphate dihexadecanoyl (MNXM1093958; biggM:pgpdihexdec)
- H2O (WATER; mnx:WATER), H2O, charge 0, SMILES [H]O[H]
- Phosphatidylglycerol dihexadecanoyl (MNXM1093978; biggM:phosglcdihexdec)
- phosphate (MNXM9; chebi:43474), HO4P, charge -2, SMILES [H]OP(=O)([O-])[O-]

The same reaction in each source database:
- BiGG PGHHPD: H+ + Phosphate + Phosphatidylglycerol dihexadecanoyl = H2O H2O + Phosphatidylglycerophosphate dihexadecanoyl
